lipid A disaccharide (H. pylori) (cpd46993) in ModelSEED biochemistry

formula C80H151N2O20P, charge -2, mass 1492.048; SMILES CCCCCCCCCCCCCCC[C@@H](O)CC(=O)N[C@H]1[C@@H](OP(=O)([O-])[O-])O[C@H](CO[C@@H]2O[C@H](CO)[C@@H](O)[C@H](OC(=O)C[C@H](O)CCCCCCCCCCCCCCC)[C@H]2NC(=O)C[C@H](O)CCCCCCCCCCCCC)[C@@H](O)[C@@H]1OC(=O)C[C@H](O)CCCCCCCCCCCCC; InChIKey OWDNOBUMYHPKTG-KWVPDRRSSA-L

MetaCyc CPD2DNV-2

Formed in:
- UDP-2-N-[(3R)-3-hydroxyoctadecanoyl]-3-O-[(3R)-3-hydroxyhexadecanoyl]-alpha-D-glucosamine + lipid X (H. pylori) <=> UDP + H+ + lipid A disaccharide (H. pylori) (rxn60609)
Consumed in:
- ATP + lipid A disaccharide (H. pylori) <=> ADP + H+ + lipid IVA (H. pylori) (rxn59084)